A KEGG ortholog group

## Functional classification
* KEGG Orthology (KO) > Not Included in Pathway or Brite > Unclassified: genetic information processing > Viral proteins

This ortholog is Bacillus phage exonuclease II.
KEGG ortholog K27444
